ferric chloride
Rattus norvegicus, Comparative Toxicogenomics Database, MeSH C024555

Ferric chloride results in decreased expression of mRNA:
- Gsr, Pgd (PMID 30506659)
- G6pd (PMID 24599681)

Ferric chloride results in decreased activity of protein:
- G6pd, Pgd (PMID 24599681)

Ferric chloride results in increased expression of protein:
- Gsr, Pgd (PMID 30506659)

Ferric chloride results in decreased expression of protein:
- G6pd (PMID 30506659)

Ferric chloride results in increased expression of mRNA:
- Hamp (PMID 30506659)

Ferric chloride affects the expression of mRNA:
- Pgd (PMID 24599681)

Interactions in context:
- [sodium arsenite co-treated with Cadmium Chloride co-treated with lead acetate co-treated with Mercuric Chloride co-treated with chromium trioxide co-treated with nickel chloride co-treated with manganese chloride co-treated with ferric chloride] results in decreased expression of ALB protein (PMID 17657459)
- [Arachidonic Acid co-treated with ferric chloride] results in decreased activity of CES1 protein (PMID 37353134)
- epigallocatechin gallate inhibits the reaction [[Arachidonic Acid co-treated with ferric chloride] results in decreased activity of CES1 protein] (PMID 37353134)
- gallocatechol inhibits the reaction [[Arachidonic Acid co-treated with ferric chloride] results in decreased activity of CES1 protein] (PMID 37353134)
- ferric chloride inhibits the reaction [Asbestos, Amphibole results in increased expression of CXCL2] (PMID 21605006)
- [ferric chloride co-treated with Oxyquinoline] results in decreased expression of HMOX1 mRNA (PMID 15019574)
- [ferric chloride co-treated with Oxyquinoline] results in decreased expression of HMOX1 protein (PMID 15019574)
- [ferric chloride co-treated with Oxyquinoline] results in increased expression of HMOX1 mRNA (PMID 15019574)
- [ferric chloride co-treated with Oxyquinoline] results in increased expression of HMOX1 protein (PMID 15019574)
- ferric chloride inhibits the reaction [Asbestos, Amphibole results in increased expression of IL1B mRNA] (PMID 22168577)
- ferric chloride inhibits the reaction [Asbestos, Amphibole results in increased phosphorylation of MAPK1 protein] (PMID 22168577)
- [Vanadates co-treated with ferric chloride] results in increased phosphorylation of MAPK1 protein (PMID 16728372)
- [Aluminum Chloride co-treated with ferric chloride] results in increased phosphorylation of MAPK3 protein (PMID 16728372)
- ferric chloride inhibits the reaction [Asbestos, Amphibole results in increased phosphorylation of MAPK3 protein] (PMID 22168577)
- [Vanadates co-treated with ferric chloride] results in increased phosphorylation of MAPK3 protein (PMID 16728372)
- ferric chloride inhibits the reaction [Gallic Acid results in increased activity of MGST1 protein] (PMID 16125204)
- [Aluminum Chloride co-treated with ferric chloride] results in increased expression of NOS2 protein (PMID 16728372)
- [ferric chloride co-treated with Oxyquinoline] results in decreased expression of SOD2 protein (PMID 15019574)
- [ferric chloride co-treated with Oxyquinoline] results in increased expression of SOD2 mRNA (PMID 15019574)
- [ferric chloride co-treated with Oxyquinoline] results in increased expression of SOD2 protein (PMID 15019574)

Effects on cell and tissue processes:
- ferric chloride affects glutathione biosynthetic process, in Liver (PMID 24599681)
- 4-hydroxytoremifene inhibits the reaction [[Ascorbic Acid co-treated with [Adenosine Diphosphate co-treated with ferric chloride]] results in increased membrane lipid catabolic process], in Microsomes, Liver (PMID 9303565)
- 6-methoxytryptoline inhibits the reaction [[Aluminum co-treated with Ascorbic Acid co-treated with ferric chloride] results in increased membrane lipid catabolic process], in Synaptosomes (PMID 12755500)
- alpha-Tocopherol inhibits the reaction [[Ascorbic Acid co-treated with [Adenosine Diphosphate co-treated with ferric chloride]] results in increased membrane lipid catabolic process], in Microsomes, Liver (PMID 9303565)
- [Aluminum co-treated with Ascorbic Acid co-treated with ferric chloride] results in increased membrane lipid catabolic process, in Synaptosomes (PMID 12755500)
- [Ascorbic Acid co-treated with [Adenosine Diphosphate co-treated with ferric chloride]] results in increased membrane lipid catabolic process, in Microsomes, Liver (PMID 9303565)
- [Ascorbic Acid co-treated with Adenosine Diphosphate co-treated with ferric chloride] results in increased membrane lipid catabolic process, in Heart, Microsomes (PMID 2706019)
- [Ascorbic Acid co-treated with Adenosine Diphosphate co-treated with ferric chloride] results in increased membrane lipid catabolic process, in Microsomes, Liver (PMID 2706019)
- Diethylstilbestrol inhibits the reaction [[Ascorbic Acid co-treated with [Adenosine Diphosphate co-treated with ferric chloride]] results in increased membrane lipid catabolic process], in Microsomes, Liver (PMID 9303565)
- Estradiol inhibits the reaction [[Ascorbic Acid co-treated with [Adenosine Diphosphate co-treated with ferric chloride]] results in increased membrane lipid catabolic process], in Microsomes, Liver (PMID 9303565)
- ferric chloride results in increased membrane lipid catabolic process, in Mesencephalon, Neurons, Cells, Cultured (PMID 11080177)
- Melatonin inhibits the reaction [[Aluminum co-treated with Ascorbic Acid co-treated with ferric chloride] results in increased membrane lipid catabolic process], in Synaptosomes (PMID 12755500)
- Nifedipine inhibits the reaction [[Ascorbic Acid co-treated with Adenosine Diphosphate co-treated with ferric chloride] results in increased membrane lipid catabolic process], in Microsomes, Liver (PMID 2706019)
- Nifedipine inhibits the reaction [[Ascorbic Acid co-treated with Adenosine Diphosphate co-treated with ferric chloride] results in increased membrane lipid catabolic process], in Heart, Microsomes (PMID 2706019)
- Riluzole inhibits the reaction [ferric chloride results in increased membrane lipid catabolic process], in Mesencephalon, Neurons, Cells, Cultured (PMID 11080177)
- Toremifene analog inhibits the reaction [[Ascorbic Acid co-treated with [Adenosine Diphosphate co-treated with ferric chloride]] results in increased membrane lipid catabolic process], in Microsomes, Liver (PMID 9303565)
- Toremifene inhibits the reaction [[Ascorbic Acid co-treated with [Adenosine Diphosphate co-treated with ferric chloride]] results in increased membrane lipid catabolic process], in Microsomes, Liver (PMID 9303565)
